brain development enabled by fam91a1 Drer
Organism: Danio rerio
Type: Gene Ontology causal activity model

Activities:
1. activity of fam91a1 [mutant phenotype: PMID 37903274]
   is causally upstream of or within brain development [mutant phenotype: PMID 37903274]
2. activity of fam91a1 [mutant phenotype: PMID 37903274]
   is causally upstream of or within nervous system development [mutant phenotype: PMID 37903274]
3. activity of tbc1d23 [mutant phenotype: PMID 37903274]
   is causally upstream of or within nervous system development [mutant phenotype: PMID 37903274]
4. activity of tbc1d23 [mutant phenotype: PMID 37903274]
   is causally upstream of or within brain development [mutant phenotype: PMID 37903274]

Gene products: fam91a1, tbc1d23